Aldehydes
Rattus norvegicus, Comparative Toxicogenomics Database, MeSH D000447

Effects on cell and tissue processes:
- N-(oxo-5,6-dihydrophenanthridin-2-yl)-N,N-dimethylacetamide hydrochloride inhibits the reaction [[Potassium Dichromate results in increased protein oxidation] which results in increased abundance of Aldehydes], in Kidney (PMID 18331393)
- [Potassium Dichromate results in increased protein oxidation] which results in increased abundance of Aldehydes, in Kidney (PMID 18331393)
